Curated chemical-gene interactions, Comparative Toxicogenomics Database
Organism: organism not stated

The compound results in decreased activity of protein:
- THRB (PMID 20410157)

Effects on cell and tissue processes:
- [the compound co-treated with DEET] affects epigenetic regulation of gene expression (PMID 23869203)

Compound: Permethrin (MeSH D026023)
